ModelSEED biochemistry: compounds

an alpha-Neu5Ac-(2->3)-beta-D-Gal-(1->4)-beta-D-GlcNAc6S derivative (cpd38650): formula C25H39N2O22RS, charge -2; SMILES *O[C@@H]1O[C@H](COS(=O)(=O)[O-])[C@@H](O[C@@H]2O[C@H](CO)[C@H](O)[C@H](O[C@]3(C(=O)[O-])C[C@H](O)[C@@H](NC(C)=O)[C@H]([C@H](O)[C@H](O)CO)O3)[C@H]2O)[C@H](O)[C@H]1NC(C)=O; ChEBI 145345; reaction: GDP-beta-L-fucose + an alpha-Neu5Ac-(2->3)-beta-D-Gal-(1->4)-beta-D-GlcNAc6S derivative <=> GDP + H+ + an alpha-Neu5Ac-(2->3)-beta-D-Gal-(1->4)-[alpha-L-Fuc-(1->3)]-beta-D-GlcNAc6S derivative (rxn55172)
alpha-Neu5Ac-(2->3)-beta-D-Gal-(1->4)-beta-D-GlcNAc-(1->3)-beta-D-Gal-(1->4)-D-Glc (cpd38651): formula C37H61N2O29, charge -1; SMILES CC(=O)N[C@H]1[C@H](O[C@H]2[C@@H](O)[C@@H](CO)O[C@@H](O[C@H]3[C@H](O)[C@@H](O)C(O)O[C@@H]3CO)[C@@H]2O)O[C@H](CO)[C@@H](O[C@@H]2O[C@H](CO)[C@H](O)[C@H](O[C@]3(C(=O)[O-])C[C@H](O)[C@@H](NC(C)=O)[C@H]([C@H](O)[C@H](O)CO)O3)[C@H]2O)[C@@H]1O; InChIKey JJDJLGKBNIXJPW-UWQVXSKMSA-M; synonyms alpha2,3-sialyl LNnT; alpha2,3-sialyl lacto-N-neotetraose; ChEBI 145346; reaction: GDP-beta-L-fucose + alpha-Neu5Ac-(2->3)-beta-D-Gal-(1->4)-beta-D-GlcNAc-(1->3)-beta-D-Gal-(1->4)-D-Glc <=> GDP + H+ + alpha-Neu5Ac-(2->3)-beta-D-Gal-(1->4)-[alpha-L-Fuc-(1->3)]-beta-D-GlcNAc-(1->3)-beta-D-Gal-(1->4)-D-Glc (rxn55173)
alpha-Neu5Ac-(2->3)-beta-D-Gal-(1->4)-[alpha-L-Fuc-(1->3)]-beta-D-GlcNAc-(1->3)-beta-D-Gal-(1->4)-D-Glc (cpd38652): formula C43H71N2O33, charge -1; SMILES CC(=O)N[C@H]1[C@H](O[C@H]2[C@@H](O)[C@@H](CO)O[C@@H](O[C@H]3[C@H](O)[C@@H](O)C(O)O[C@@H]3CO)[C@@H]2O)O[C@H](CO)[C@@H](O[C@@H]2O[C@H](CO)[C@H](O)[C@H](O[C@]3(C(=O)[O-])C[C@H](O)[C@@H](NC(C)=O)[C@H]([C@H](O)[C@H](O)CO)O3)[C@H]2O)[C@@H]1O[C@@H]1O[C@@H](C)[C@@H](O)[C@@H](O)[C@@H]1O; InChIKey QLSXTAKLCDGTLR-BENLRBFVSA-M; ChEBI 145347; reaction: GDP-beta-L-fucose + alpha-Neu5Ac-(2->3)-beta-D-Gal-(1->4)-beta-D-GlcNAc-(1->3)-beta-D-Gal-(1->4)-D-Glc <=> GDP + H+ + alpha-Neu5Ac-(2->3)-beta-D-Gal-(1->4)-[alpha-L-Fuc-(1->3)]-beta-D-GlcNAc-(1->3)-beta-D-Gal-(1->4)-D-Glc (rxn55173)
a 1-(9Z-octadecenoyl)-2-acyl-sn-glycero-3-phosphoglycerol (cpd38653): formula C25H45O10PR, charge -1; SMILES *C(=O)O[C@H](COC(=O)CCCCCCC/C=C\CCCCCCCC)COP(=O)([O-])OCC(O)CO; synonyms 1-(9Z-octadecenoyl)-2-acyl-sn-glycero-3-phosphoglycerol(1-); ChEBI 145392; reaction: H2O + a 1-(9Z-octadecenoyl)-2-acyl-sn-glycero-3-phosphoglycerol <=> H+ + Oleate + a 2-acyl-sn-glycero-3-phosphoglycerol (rxn55182)
a 1,2-diacyl-sn-glycero-3-phosphoglycerol (cpd38655): formula C8H12O10PR2, charge -1; SMILES *C(=O)OC[C@H](COP(=O)([O-])OCC(O)CO)OC(*)=O; synonyms 1,2-diacyl-sn-glycero-3-phospho-1'-glycerol; ChEBI 145394; reaction: H2O + a 1,2-diacyl-sn-glycero-3-phosphoglycerol <=> Carboxylic acid + a 2-acyl-sn-glycero-3-phosphoglycerol (rxn55179)
an N-aryl-1,2-dihexadecanoyl-sn-glycero-3-phosphoethanolamine (cpd38656): formula C37H73NO8PR, charge 0; SMILES *[NH2+]CCOP(=O)([O-])OC[C@@H](COC(=O)CCCCCCCCCCCCCCC)OC(=O)CCCCCCCCCCCCCCC; synonyms N-aryl-1,2-dihexadecanoyl-sn-glycero-3-phosphoethanolamine(1-); ChEBI 145395; reaction: H2O + an N-aryl-1,2-dihexadecanoyl-sn-glycero-3-phosphoethanolamine <=> H+ + Palmitate + an N-aryl-1-hexadecanoyl-sn-glycero-3-phosphoethanolamine (rxn55183)
an N-aryl-1-hexadecanoyl-sn-glycero-3-phosphoethanolamine (cpd38657): formula C21H43NO7PR, charge 0; SMILES *[NH2+]CCOP(=O)([O-])OC[C@H](O)COC(=O)CCCCCCCCCCCCCCC; synonyms N-aryl-1-hexadecanoyl-sn-glycero-3-phosphoethanolamine(1-); ChEBI 145396; reaction: H2O + an N-aryl-1,2-dihexadecanoyl-sn-glycero-3-phosphoethanolamine <=> H+ + Palmitate + an N-aryl-1-hexadecanoyl-sn-glycero-3-phosphoethanolamine (rxn55183)
alpha-Neu5Ac-(2->3)-beta-D-Gal-(1->4)-[alpha-L-Fuc-(1->3)]-beta-D-GlcNAc-(1->3)-beta-D-Gal-(1->4)-beta-D-GlcNAc-(1->3)-beta-D-Gal-(1->4)-beta-D-GlcNAc (cpd38658): formula C59H97N4O43, charge -1; SMILES CC(=O)N[C@H]1[C@H](O[C@H]2[C@@H](O)[C@@H](CO)O[C@@H](O[C@H]3[C@H](O)[C@@H](NC(C)=O)C(O)O[C@@H]3CO)[C@@H]2O)O[C@H](CO)[C@@H](O[C@@H]2O[C@H](CO)[C@H](O)[C@H](O[C@@H]3O[C@H](CO)[C@@H](O[C@@H]4O[C@H](CO)[C@H](O)[C@H](O[C@]5(C(=O)[O-])C[C@H](O)[C@@H](NC(C)=O)[C@H]([C@H](O)[C@H](O)CO)O5)[C@H]4O)[C@H](O[C@@H]4O[C@@H](C)[C@@H](O)[C@@H](O)[C@@H]4O)[C@H]3NC(C)=O)[C@H]2O)[C@@H]1O; InChIKey GHQJUQAWRUPQOF-NTVYDSBRSA-M; ChEBI 145398; reaction: GDP-beta-L-fucose + alpha-Neu5Ac-(2->3)-beta-D-Gal-(1->4)-beta-D-GlcNAc-(1->3)-beta-D-Gal-(1->4)-beta-D-GlcNAc-(1->3)-beta-D-Gal-(1->4)-beta-D-GlcNAc <=> GDP + H+ + alpha-Neu5Ac-(2->3)-beta-D-Gal-(1->4)-[alpha-L-Fuc-(1->3)]-beta-D-GlcNAc-(1->3)-beta-D-Gal-(1->4)-beta-D-GlcNAc-(1->3)-beta-D-Gal-(1->4)-beta-D-GlcNAc (rxn55185)
alpha-Neu5Ac-(2->3)-beta-D-Gal-(1->4)-beta-D-GlcNAc-(1->3)-beta-D-Gal-(1->4)-beta-D-GlcNAc-(1->3)-beta-D-Gal-(1->4)-beta-D-GlcNAc (cpd38659): formula C53H87N4O39, charge -1; SMILES CC(=O)N[C@H]1[C@H](O[C@H]2[C@@H](O)[C@@H](CO)O[C@@H](O[C@H]3[C@H](O)[C@@H](NC(C)=O)[C@H](O[C@H]4[C@@H](O)[C@@H](CO)O[C@@H](O[C@H]5[C@H](O)[C@@H](NC(C)=O)C(O)O[C@@H]5CO)[C@@H]4O)O[C@@H]3CO)[C@@H]2O)O[C@H](CO)[C@@H](O[C@@H]2O[C@H](CO)[C@H](O)[C@H](O[C@]3(C(=O)[O-])C[C@H](O)[C@@H](NC(C)=O)[C@H]([C@H](O)[C@H](O)CO)O3)[C@H]2O)[C@@H]1O; InChIKey PRGHSAXSQGMLMV-RPMMOUILSA-M; ChEBI 145399; reaction: GDP-beta-L-fucose + alpha-Neu5Ac-(2->3)-beta-D-Gal-(1->4)-beta-D-GlcNAc-(1->3)-beta-D-Gal-(1->4)-beta-D-GlcNAc-(1->3)-beta-D-Gal-(1->4)-beta-D-GlcNAc <=> GDP + H+ + alpha-Neu5Ac-(2->3)-beta-D-Gal-(1->4)-[alpha-L-Fuc-(1->3)]-beta-D-GlcNAc-(1->3)-beta-D-Gal-(1->4)-beta-D-GlcNAc-(1->3)-beta-D-Gal-(1->4)-beta-D-GlcNAc (rxn55185)
alpha-Neu5Ac-(2->3)-beta-D-Gal-(1->4)-[alpha-L-Fuc-(1->3)]-beta-D-GlcNAc-(1->3)-beta-D-Gal-(1->4)-[alpha-L-Fuc-(1->3)]-beta-D-GlcNAc-(1->3)-beta-D-Gal-(1->4)-beta-D-GlcNAc (cpd38660): formula C65H107N4O47, charge -1; SMILES CC(=O)N[C@H]1[C@H](O[C@H]2[C@@H](O)[C@@H](CO)O[C@@H](O[C@H]3[C@H](O)[C@@H](NC(C)=O)C(O)O[C@@H]3CO)[C@@H]2O)O[C@H](CO)[C@@H](O[C@@H]2O[C@H](CO)[C@H](O)[C@H](O[C@@H]3O[C@H](CO)[C@@H](O[C@@H]4O[C@H](CO)[C@H](O)[C@H](O[C@]5(C(=O)[O-])C[C@H](O)[C@@H](NC(C)=O)[C@H]([C@H](O)[C@H](O)CO)O5)[C@H]4O)[C@H](O[C@@H]4O[C@@H](C)[C@@H](O)[C@@H](O)[C@@H]4O)[C@H]3NC(C)=O)[C@H]2O)[C@@H]1O[C@@H]1O[C@@H](C)[C@@H](O)[C@@H](O)[C@@H]1O; InChIKey MVHQMCYYWJOUQD-JJINHPHOSA-M; synonyms 5-acetamido-3,5-dideoxy-D-glycero-alpha-D-galacto-non-2-ulopyranonosyl-(2->3)-beta-D-galactopyranosyl-(1->4)-[6-deoxy-alpha-L-galactopyranosyl-(1->3)]-2-acetamido-2-deoxy-beta-D-glucopyranosyl-(1->3)-beta-D-galactopyranosyl-(1->4)-[6-deoxy-alpha-L-galactopyranosyl-(1->3)]-2-acetamido-2-deoxy-beta-D-glucopyranosyl-(1->3)-beta-D-galactopyranosyl-(1->4)-2-acetamido-2-deoxy-D-glucopyranose(1-); N-acetyl-alpha-neuraminosyl-(2->3)-beta-D-galactosyl-(1->4)-[alpha-L-fucosyl-(1->3)]-N-acetyl-beta-D-glucosaminyl-(1->3)-beta-D-galactosyl-(1->4)-[alpha-L-fucosyl-(1->3)]-N-acetyl-beta-D-glucosaminyl-(1->3)-beta-D-galactosyl-(1->4)-N-acetyl-beta-D-glucosamine(1-); alpha-Neup5Ac-(2->3)-beta-D-Galp-(1->4)-[6-deoxy-alpha-L-Galp-(1->3)]-beta-D-GlcpNAc-(1->3)-beta-D-Galp-(1->4)-[6-deoxy-alpha-L-Galp-(1->3)]-beta-D-GlcpNAc-(1->3)-beta-D-Galp-(1->4)-beta-D-GlcpNAc(1-); ChEBI 145400; reaction: GDP-beta-L-fucose + alpha-Neu5Ac-(2->3)-beta-D-Gal-(1->4)-beta-D-GlcNAc-(1->3)-beta-D-Gal-(1->4)-[alpha-L-Fuc-(1->3)]-beta-D-GlcNAc-(1->3)-beta-D-Gal-(1->4)-beta-D-GlcNAc <=> GDP + H+ + alpha-Neu5Ac-(2->3)-beta-D-Gal-(1->4)-[alpha-L-Fuc-(1->3)]-beta-D-GlcNAc-(1->3)-beta-D-Gal-(1->4)-[alpha-L-Fuc-(1->3)]-beta-D-GlcNAc-(1->3)-beta-D-Gal-(1->4)-beta-D-GlcNAc (rxn55186)
alpha-Neu5Ac-(2->3)-beta-D-Gal-(1->4)-beta-D-GlcNAc-(1->3)-beta-D-Gal-(1->4)-[alpha-L-Fuc-(1->3)]-beta-D-GlcNAc-(1->3)-beta-D-Gal-(1->4)-beta-D-GlcNAc (cpd38661): formula C59H97N4O43, charge -1; SMILES CC(=O)N[C@H]1[C@H](O[C@H]2[C@@H](O)[C@@H](CO)O[C@@H](O[C@H]3[C@H](O[C@@H]4O[C@@H](C)[C@@H](O)[C@@H](O)[C@@H]4O)[C@@H](NC(C)=O)[C@H](O[C@H]4[C@@H](O)[C@@H](CO)O[C@@H](O[C@H]5[C@H](O)[C@@H](NC(C)=O)C(O)O[C@@H]5CO)[C@@H]4O)O[C@@H]3CO)[C@@H]2O)O[C@H](CO)[C@@H](O[C@@H]2O[C@H](CO)[C@H](O)[C@H](O[C@]3(C(=O)[O-])C[C@H](O)[C@@H](NC(C)=O)[C@H]([C@H](O)[C@H](O)CO)O3)[C@H]2O)[C@@H]1O; InChIKey ILKGMXULMYCOMF-NTVYDSBRSA-M; synonyms 5-acetamido-3,5-dideoxy-D-glycero-alpha-D-galacto-non-2-ulopyranonosyl-(2->3)-beta-D-galactopyranosyl-(1->4)-2-acetamido-2-deoxy-beta-D-glucopyranosyl-(1->3)-beta-D-galactopyranosyl-(1->4)-[6-deoxy-alpha-L-galactopyranosyl-(1->3)]-2-acetamido-2-deoxy-beta-D-glucopyranosyl-(1->3)-beta-D-galactopyranosyl-(1->4)-2-acetamido-2-deoxy-D-glucopyranose(1-); N-acetyl-alpha-neuraminosyl-(2->3)-beta-D-galactosyl-(1->4)-N-acetyl-beta-D-glucosaminyl-(1->3)-beta-D-galactosyl-(1->4)-[alpha-L-Fuc-(1->3)]-N-acetyl-beta-D-glucosaminyl-(1->3)-beta-D-galactosyl-(1->4)-N-acetyl-beta-D-glucosamine(1-); ChEBI 145401; reaction: GDP-beta-L-fucose + alpha-Neu5Ac-(2->3)-beta-D-Gal-(1->4)-beta-D-GlcNAc-(1->3)-beta-D-Gal-(1->4)-[alpha-L-Fuc-(1->3)]-beta-D-GlcNAc-(1->3)-beta-D-Gal-(1->4)-beta-D-GlcNAc <=> GDP + H+ + alpha-Neu5Ac-(2->3)-beta-D-Gal-(1->4)-[alpha-L-Fuc-(1->3)]-beta-D-GlcNAc-(1->3)-beta-D-Gal-(1->4)-[alpha-L-Fuc-(1->3)]-beta-D-GlcNAc-(1->3)-beta-D-Gal-(1->4)-beta-D-GlcNAc (rxn55186)
2-amino-2-deoxy-6-phospho-D-glucono-1,5-lactone (cpd38664): formula C6H10NO8P, charge -2; SMILES N[C@H]1C(=O)O[C@H](COP(=O)([O-])[O-])[C@@H](O)[C@@H]1O; InChIKey BMFNJBCGYNQCSJ-TXICZTDVSA-L; ChEBI 145423; reaction: NADP + D-Glucosamine phosphate <=> NADPH + 2 H+ + 2-amino-2-deoxy-6-phospho-D-glucono-1,5-lactone (rxn55192)
6-sulfo-D-glucono-1,5-lactone (cpd38665): formula C6H9O9S, charge -1; SMILES O=C1O[C@H](COS(=O)(=O)[O-])[C@@H](O)[C@H](O)[C@H]1O; InChIKey XPXSOFVVPLBTRO-SQOUGZDYSA-M; ChEBI 145424; reaction: NADP + D-Glucose 6-sulfate <=> NADPH + H+ + 6-sulfo-D-glucono-1,5-lactone (rxn55191)
(9Z-octadecenoyl)-sn-glycero-3-phosphoethanolamine (cpd38666): formula C5H12NO6PR2, charge 0; SMILES *OC[C@H](COP(=O)([O-])OCC[NH3+])O*; synonyms (9Z-octadecenoyl)-sn-glycero-3-phosphoethanolamine zwitterion; LPE (18:1n9) zwitterion; LPE 18:1(9Z) zwitterion; ChEBI 145434; reaction: Oleoyl-CoA + Glycerophosphoethanolamine <=> CoA + (9Z-octadecenoyl)-sn-glycero-3-phosphoethanolamine (rxn55196)
1,2-di-(9Z-octadecenoyl)-sn-glycero-3-diphosphate (cpd38667): formula C39H71O11P2, charge -3; SMILES CCCCCCCC/C=C\CCCCCCCC(=O)OC[C@H](COP(=O)([O-])OP(=O)([O-])[O-])OC(=O)CCCCCCC/C=C\CCCCCCCC; InChIKey SKWFYHADBYFCMH-DSSVUWSHSA-K; synonyms 1,2-di-(9Z-octadecenoyl)-sn-glycero-3-diphosphate(3-); 1,2-dioleoyl-sn-glycerol 3-pyrophosphate(3-); DGPP(18:1(9Z)/18:1(9Z))(3-); ChEBI 145439; reaction: H2O + 1,2-di-(9Z-octadecenoyl)-sn-glycero-3-diphosphate => Phosphate + H+ + 1,2-(9Z-octadecenoyl)-sn-glycero-3-phosphate (rxn55193)
N-(9Z-octadecenoyl)-ethanolamine phosphate (cpd38668): formula C20H38NO5P, charge -2; SMILES CCCCCCCC/C=C\CCCCCCCC(=O)NCCOP(=O)([O-])[O-]; InChIKey BCSUWOZFWWBYSX-KTKRTIGZSA-L; synonyms N-(9Z-octadecenoyl)-phosphoethanolamine(2-); NOEPA(2-); ChEBI 145465; reaction: H2O + N-(9Z-octadecenoyl)-ethanolamine phosphate => Phosphate + Oleoylethanolamide (rxn55206)
an N-acylethanolamine phosphate (cpd38669): formula C3H5NO5PR, charge -2; SMILES *C(=O)NCCOP(=O)([O-])[O-]; synonyms 2-acylaminoethyl phosphate; NAEPA(2-); ChEBI 145497; reaction: H2O + an N-acylethanolamine phosphate <=> Phosphate + N-(Long-chain-acyl)ethanolamine (rxn55207)
adenosine 3'-diphosphate,5'-triphosphate (cpd38670): formula C10H12N5O19P5, charge -6; SMILES Nc1ncnc2c1ncn2[C@@H]1O[C@H](COP(=O)([O-])OP(=O)([O-])OP(=O)([O-])[O-])[C@@H](OP(=O)([O-])OP(=O)([O-])O)[C@H]1O; InChIKey BEZXPSZCIDIMAS-KQYNXXCUSA-H; ChEBI 145540; reaction: 2 ATP <=> AMP + adenosine 3'-diphosphate,5'-triphosphate (rxn54738)
adenosine 3'-diphosphate,5'-phosphate (cpd38671): formula C10H11N5O13P3, charge -5; SMILES Nc1ncnc2c1ncn2[C@@H]1O[C@H](COP(=O)([O-])[O-])[C@@H](OP(=O)([O-])OP(=O)([O-])[O-])[C@H]1O; InChIKey OCAVMIYYCZYQAY-KQYNXXCUSA-I; synonyms pApp; ChEBI 145541; reaction: ATP <=> H+ + adenosine 3'-diphosphate,5'-phosphate (rxn55241)